Alpha-1B adrenergic receptor (gene ADRA1B, UniProt P35368, HMDBP07434, locus 5q33.3); also called Alpha-1B adrenoceptor, Alpha-1B adrenoreceptor

Organism: Homo sapiens
Location: Cell membrane; Multi-pass membrane protein
General function: Involved in G-protein coupled receptor protein signaling pathway
Specific function: This alpha-adrenergic receptor mediates its action by association with G proteins that activate a phosphatidylinositol- calcium second messenger system
Domains: 7tm_1 (PF00001)

Associated metabolites:
Calcium; Phenylephrine; Norepinephrine (PMID 17139284, 17016423, 8294418, 7773533, 8166240, 17266602, 18064417); Olanzapine; Quetiapine; Risperidone; Midodrine (PMID 15163201); Ziprasidone (PMID 17848919); Dapiprazole (PMID 17139284, 17016423); Alfuzosin (PMID 11752352, 8799556, 9122046, 15639685, 8196478, 9870119, 16613526, 16553574, 11750253); Promazine 5-sulfoxide (PMID 17139284, 17016423); Prazosin (PMID 11156594, 11752352, 8925876, 12270758, 12824165, 7691623, 7855217); Chlorpromazine (PMID 15695070); Doxazosin (PMID 18231614, 19002123, 17070143, 10393471); Labetalol (PMID 2696507, 10529655, 6355664, 17686376, 1358746, 8104240, 7684671); Nicardipine (PMID 2981533); Thioridazine (PMID 15695070); Ergotamine (PMID 18066532); Tamsulosin (PMID 12270758, 7911719, 8996174, 9294627, 11752352, 14680444); Methoxamine (PMID 2546049, 2988814, 8635240, 11752352, 11331292); Trimipramine (PMID 8863001); Modafinil (PMID 17139284, 17016423, 17681557); Propiomazine (PMID 17139284, 17016423); Doxepin (PMID 7855217, 19179941, 6086881); Nefazodone (PMID 11752352, 17139284, 17016423); Terazosin (PMID 11711348, 11752352, 2988814, 1358918); Pergolide (PMID 10641988); Bromocriptine (PMID 10641988); Aripiprazole (PMID 17848919); Lisdexamfetamine (PMID 17016423, 11752352); Paliperidone (PMID 7524043, 8925876, 15907153, 15992090, 7531353, 18542932, 11132243, 7691623); Methotrimeprazine (PMID 15701205, 2870716); Dextroamphetamine (PMID 17139284, 17016423, 11752352); Phendimetrazine (PMID 17139284, 17016423, 16265126, 11054601, 11752352, 17017961); Propericiazine (PMID 17139284, 17016423, 11752352); Acepromazine (PMID 15695070); Thioproperazine (PMID 15695070); Sertindole (PMID 16925508); Droxidopa (PMID 17266602, 20412040, 7773533, 8166240); Xylometazoline (PMID 20030735)

Gene Ontology:
Component: cell part; membrane part; intrinsic to membrane; integral to membrane
Function: g-protein coupled receptor activity; g-protein coupled amine receptor activity; adrenergic receptor activity; alpha-adrenergic receptor activity; alpha1-adrenergic receptor activity; transmembrane receptor activity; receptor activity; signal transducer activity; molecular transducer activity
Process: g-protein coupled receptor protein signaling pathway; cell surface receptor linked signaling pathway; signaling pathway; signaling

References:
PMID 15489334, PMID 8183249, PMID 7815325, PMID 1328250